Gut derived PAMPs, increased leads to Increase, Oxidative Stress
Key event relationship 3790, AOP-Wiki
Upstream event: Gut derived PAMPs, increased
Downstream event: Increase, Oxidative Stress

Part of:
- Intestinal FXR inhibition leading to steatohepatitis via gut‑liver axis dysregulation (AOP 642)